Retinol metabolism in Haemonchus contortus
Subsystem of Haecon_GEMv05, a genome-scale metabolic model of Haemonchus contortus. It holds 74 reactions and 51 genes.

1. retinol: NADP+ oxidoreductase (MAR06632), EC 1.1.1.300
   NADP+ + retinol → H+ + NADPH + retinal  (endoplasmic reticulum)
   Genes: V3C99_015458

2. MAR06649, EC 1.14.14.1
   H+ + NADPH + O2 + retinal → 4-OH-retinal + H2O + NADP+  (endoplasmic reticulum)
   Genes: V3C99_012815 or V3C99_013232 or V3C99_013894 or V3C99_015041
   Evidence: PMID 9647871

3. MAR06673
   13-cis-retinal ⇌ retinal  (endoplasmic reticulum)
   Evidence: PMID 9647871

4. retinol:NAD+ oxidoreductase (MAR06633), EC 1.1.1.1, 1.1.1.105
   NAD+ + retinol → H+ + NADH + retinal  (endoplasmic reticulum)
   Genes: V3C99_015227 or V3C99_015840 or V3C99_016776

5. 9-cis-retinol:NAD+ oxidoreductase (MAR06644), EC 1.1.1.105
   9-cis-retinal + H+ + NADH ⇌ 9-cis-retinol + NAD+  (cytosol)
   Genes: V3C99_007878 or V3C99_015840

6. MAR06653, EC 1.14.14.1
   9-cis-retinal + H+ + NADPH + O2 → 4-OH-9-cis-retinal + H2O + NADP+  (cytosol)
   Genes: V3C99_012815 or V3C99_013232 or V3C99_013894 or V3C99_015041
   Evidence: PMID 9647871

7. MAR06655, EC 1.14.14.1
   4-OH-9-cis-retinal + H+ + NADPH + O2 → 4-oxo-9-cis-retinal + 2 H2O + NADP+  (cytosol)
   Genes: V3C99_012815 or V3C99_013232 or V3C99_013894 or V3C99_015041

8. MAR06654, EC 1.14.14.1
   9-cis-retinal + H+ + NADPH + O2 → 4-OH-9-cis-retinal + H2O + NADP+  (endoplasmic reticulum)
   Genes: V3C99_012815 or V3C99_013232 or V3C99_013894 or V3C99_015041
   Evidence: PMID 9647871

9. MAR06656, EC 1.14.14.1
   4-OH-9-cis-retinal + H+ + NADPH + O2 → 4-oxo-9-cis-retinal + 2 H2O + NADP+  (endoplasmic reticulum)
   Genes: V3C99_012815 or V3C99_013232 or V3C99_013894 or V3C99_015041

10. MAR06662
   13-cis-retinoate ⇌ retinoate  (endoplasmic reticulum)
   Evidence: PMID 9647871

11. MAR06658, EC 1.14.14.1
   H+ + NADPH + O2 + retinoate → 18-hydroxy-all-trans-retinoate + H2O + NADP+  (endoplasmic reticulum)
   Genes: V3C99_008127 or V3C99_012815 or V3C99_013232 or V3C99_013894 or V3C99_015041 or V3C99_015153
   Evidence: PMID 12091498, 10823918

12. MAR06660
   9-cis-retinoate ⇌ retinoate  (endoplasmic reticulum)
   Evidence: PMID 9647871

13. MAR08713, EC 2.4.1.17
   retinoate + UDP-glucuronate → retinoyl-glucuronide + UDP  (endoplasmic reticulum)
   Genes: V3C99_007068 or V3C99_007540

14. MAR06701_Human-GEM, EC 1.14.-.-
   H+ + NADPH + O2 + retinoate → 4-hydroxy-all-trans-retinoate + H2O + NADP+  (endoplasmic reticulum)
   Genes: ENSG00000095596

15. MAR06705, EC 2.4.1.17
   4-hydroxy-all-trans-retinoate + UDP-glucuronate → H+ + rac-4-hydroxy-4-O-(beta-D-glucuronide)-all-trans-retinoate + UDP  (endoplasmic reticulum)
   Genes: V3C99_007068 or V3C99_007069 or V3C99_007540 or V3C99_012650 or V3C99_012940 or V3C99_012941

16. MAR06703_Human-GEM, EC 1.14.-.-
   4-hydroxy-all-trans-retinoate + H+ + NADPH + O2 → 4-oxo-all-trans-retinoate + 2 H2O + NADP+  (endoplasmic reticulum)
   Genes: ENSG00000003137

17. MAR06663, EC 5.-.-.-
   9,13-cis-retinoate ⇌ 9-cis-retinoate  (cytosol)
   Evidence: PMID 9380738

18. MAR06659
   9-cis-retinoate ⇌ retinoate  (cytosol)
   Evidence: PMID 9647871

19. MAR06657, EC 1.14.14.1
   H+ + NADPH + O2 + retinoate → 18-hydroxy-all-trans-retinoate + H2O + NADP+  (cytosol)
   Genes: V3C99_008127 or V3C99_012815 or V3C99_013232 or V3C99_013894 or V3C99_015041 or V3C99_015153
   Evidence: PMID 12091498, 10823918

20. MAR08698
   2 H+ + NADPH + retinoate ⇌ H2O + NADP+ + retinal  (cytosol)

21. MAR06648, EC 1.14.14.1
   H+ + NADPH + O2 + retinal → 4-OH-retinal + H2O + NADP+  (cytosol)
   Genes: V3C99_012815 or V3C99_013232 or V3C99_013894 or V3C99_015041
   Evidence: PMID 9647871

22. MAR06672
   13-cis-retinal ⇌ retinal  (cytosol)
   Evidence: PMID 9647871

23. MAR06690
   APE + H+ + H2O ⇌ PE-LD pool + retinal  (cytosol)

24. MAR06691
   A2PE-H2 + H2O ⇌ APE + H+ + retinal  (cytosol)

25. MAR08702
   9-cis-retinal ⇌ retinal  (cytosol)

26. all-trans-Retinal 11-cis-trans-isomerase (MAR06651_Human-GEM)
   retinal → 11-cis-retinal  (cytosol)
   Genes: ENSG00000114113 or ENSG00000114115

27. 11-cis-retinol:NAD+ oxidoreductase (MAR06638), EC 1.1.1.105
   11-cis-retinal + H+ + NADH ⇌ 11-cis-retinol + NAD+  (cytosol)
   Genes: V3C99_007878 or V3C99_015840

28. phosphatidylcholine:retinol O-acyltransferase (MAR06639), EC 2.3.1.135, 2.3.1.75
   11-cis-retinol + PC-LD pool → 1-lysolecithin pool + retinyl-ester  (cytosol)
   Genes: V3C99_004060 or V3C99_004062 or V3C99_004065 or V3C99_004067 or V3C99_013936 or V3C99_017008

29. MAR06636, EC 3.1.1.1, 3.1.1.3
   H2O + retinyl-ester → H+ + retinol + fatty acid pool  (cytosol)
   Genes: V3C99_000186 or V3C99_000399 or V3C99_000401 or V3C99_000731 or V3C99_000993 or V3C99_002470 or V3C99_002471 or V3C99_014417 or V3C99_017615 or V3C99_017770

30. retinol: NADP+ oxidoreductase (MAR06630), EC 1.1.1.300
   NADP+ + retinol → H+ + NADPH + retinal  (cytosol)
   Genes: V3C99_015458

31. retinol:NAD+ oxidoreductase (MAR06631), EC 1.1.1.1, 1.1.1.105
   NAD+ + retinol → H+ + NADH + retinal  (cytosol)
   Genes: V3C99_015227 or V3C99_015840 or V3C99_016776

32. phosphatidylcholine:retinol O-acyltransferase (MAR06635), EC 2.3.1.135, 2.3.1.75
   PC-LD pool + retinol → 1-lysolecithin pool + retinyl-ester  (cytosol)
   Genes: V3C99_004060 or V3C99_004062 or V3C99_004065 or V3C99_004067 or V3C99_013936 or V3C99_017008

33. all-trans-Retinol 11-cis-trans-isomerase (MAR08711)
   11-cis-retinol ⇌ retinol  (cytosol)

34. MAR06634_Human-GEM, EC 1.14.-.-
   NADPH + O2 + retinol → 4-oxoretinol + H+ + H2O + NADP+  (cytosol)
   Genes: ENSG00000095596

35. MAR06641_Human-GEM, EC 1.14.-.-
   H+ + NADPH + O2 + retinol → 4-hydroxyvitamin A1 + H2O + NADP+  (cytosol)
   Genes: ENSG00000003137
   Evidence: PMID 9581846

36. Palmitoyl-CoA:retinol O-acyltransferase (MAR06671), EC 2.3.1.75, 2.3.1.76, 2.3.1.135
   11-cis-retinol + palmitoyl-CoA ⇌ 11-cis-retinyl-palmitate + CoA  (cytosol)
   Genes: V3C99_004060 or V3C99_004062 or V3C99_004065 or V3C99_004067 or V3C99_013936 or V3C99_017008

37. 11-cis-retinol: NADP+ oxidoreductase (MAR08709), EC 1.1.1.105
   11-cis-retinal + H+ + NADPH ⇌ 11-cis-retinol + NADP+  (cytosol)
   Genes: V3C99_007878 or V3C99_015840

38. MAR08700
   H+ + NADPH + O2 + retinoate → 4-hydroxyretinoic acid + H2O + NADP+  (cytosol)
   Genes: V3C99_012815 or V3C99_013232 or V3C99_013894 or V3C99_015041 or V3C99_015153

39. MAR08703
   O2 + 2 retinoate → 2 4-oxo-13-cis-retinoate  (cytosol)

40. MAR08704
   13-cis-oxo-retinoate ⇌ 4-oxo-13-cis-retinoate  (cytosol)

41. MAR08712
   ATP + CoA + retinoate → AMP + PPi + retinoyl-CoA  (cytosol)

42. MAR06700_Human-GEM, EC 1.14.-.-
   H+ + NADPH + O2 + retinoate → 4-hydroxy-all-trans-retinoate + H2O + NADP+  (cytosol)
   Genes: ENSG00000095596

43. MAR06704, EC 2.4.1.17
   4-hydroxy-all-trans-retinoate + UDP-glucuronate → H+ + rac-4-hydroxy-4-O-(beta-D-glucuronide)-all-trans-retinoate + UDP  (cytosol)
   Genes: V3C99_007068 or V3C99_007069 or V3C99_007540 or V3C99_012650 or V3C99_012940 or V3C99_012941

44. MAR06702_Human-GEM, EC 1.14.-.-
   4-hydroxy-all-trans-retinoate + H+ + NADPH + O2 → 4-oxo-all-trans-retinoate + 2 H2O + NADP+  (cytosol)
   Genes: ENSG00000003137

45. MAR06666, EC 2.4.1.17
   9-cis-retinoate + UDP-glucuronate → 9-cis-retinoyl-beta-D-glucuronide + UDP  (cytosol)
   Genes: V3C99_007068 or V3C99_007069 or V3C99_007540 or V3C99_012650 or V3C99_012940 or V3C99_012941
   Evidence: PMID 8295481

46. MAR06664_Human-GEM, EC 1.14.-.-
   9-cis-retinoate + NADPH + O2 → 4-oxo-9-cis-retinoate + H+ + H2O + NADP+  (cytosol)
   Genes: ENSG00000003137
   Evidence: PMID 12091498, 10823918

47. MAR06668, EC 2.4.1.17
   4-oxo-9-cis-retinoate + UDP-glucuronate ⇌ 4-oxo-9-cis-retinoyl-beta-glucuronide + UDP  (cytosol)
   Genes: V3C99_007068 or V3C99_007069 or V3C99_007540 or V3C99_012650 or V3C99_012940 or V3C99_012941
   Evidence: PMID 8295481

48. MAR06670, EC 1.1.1.-
   4-oxo-9-cis-retinoate + H+ + NADPH ⇌ 9-cis-4-oxo-13,14-dihydro-retinoate + NADP+  (cytosol)
   Genes: V3C99_000626 or V3C99_003719 or V3C99_003720 or V3C99_006736 or V3C99_007365 or V3C99_007366 or V3C99_007367 or V3C99_007720 or V3C99_007878 or V3C99_010602 or V3C99_013074 or V3C99_015227 or V3C99_015458 or V3C99_015840 or V3C99_019223
   Evidence: PMID 12117568

49. MAR06680, EC 2.4.1.17
   13-cis-retinoate + UDP-glucuronate → 13-cis-retinoyl-beta-D-glucuronide + UDP  (endoplasmic reticulum)
   Genes: V3C99_007068 or V3C99_007069 or V3C99_007540 or V3C99_012650 or V3C99_012940 or V3C99_012941
   Evidence: PMID 10702251

50. MAR06685, EC 2.4.1.17
   5,6-epoxy-13-cis-retinoate + UDP-glucuronate → rac-5,6-epoxy-retinoyl-beta-D-glucuronide + UDP  (cytosol)
   Genes: V3C99_007068 or V3C99_007069 or V3C99_007540 or V3C99_012650 or V3C99_012940 or V3C99_012941
   Evidence: PMID 10702251

51. MAR06686, EC 2.4.1.17
   5,6-epoxy-13-cis-retinoate + UDP-glucuronate → rac-5,6-epoxy-retinoyl-beta-D-glucuronide + UDP  (endoplasmic reticulum)
   Genes: V3C99_007068 or V3C99_007069 or V3C99_007540 or V3C99_012650 or V3C99_012940 or V3C99_012941
   Evidence: PMID 10702251

52. MAR06692
   A2PE-H2 + FAD ⇌ A2PE + FADH2  (cytosol)

53. MAR06693
   A2PE + H2O ⇌ H+ + N-retinylidene-N-retinylethanolamine + phosphatidate-LD-PE pool  (cytosol)

54. MAR06694
   N-retinylidene-N-retinylethanolamine ⇌ iso-A2E(13-cis)  (cytosol)
   Evidence: PMID 10852960, 11756445

55. MAR06695
   N-retinylidene-N-retinylethanolamine ⇌ iso-A2E(11-cis)  (cytosol)
   Evidence: PMID 11756445, 10852960

56. MAR06697
   N-retinylidene-N-retinylethanolamine ⇌ iso-A2E(9-cis)  (cytosol)
   Evidence: PMID 10852960, 11756445

57. MAR06699
   N-retinylidene-N-retinylethanolamine ⇌ iso-A2E(9,13-di-cis)  (cytosol)
   Evidence: PMID 11756445, 10852960

58. beta-carotene:oxygen 15,15'-oxidoreductase (bond-cleaving) (MAR08697), EC 3.1.6.14
   beta-carotene + O2 → 2 retinal  (cytosol)
   Genes: V3C99_000842

59. MAR08699
   13-cis-retinal + H2O + NADP+ ⇌ 13-cis-retinoate + 2 H+ + NADPH  (cytosol)

60. MAR06679, EC 2.4.1.17
   13-cis-retinoate + UDP-glucuronate → 13-cis-retinoyl-glucuronide + UDP  (cytosol)
   Genes: V3C99_007068 or V3C99_007069 or V3C99_007540 or V3C99_012650 or V3C99_012940 or V3C99_012941
   Evidence: PMID 10702251

61. MAR08706
   2 13-cis-retinoate + O2 → 2 13-cis-oxo-retinoate  (cytosol)

62. MAR06687_Human-GEM, EC 1.14.-.-
   13-cis-retinoate + H+ + NADPH + O2 → 5,8-epoxy-13-cis-retinoate + H2O + NADP+  (cytosol)
   Genes: ENSG00000003137
   Evidence: PMID 11221542

63. MAR08710, EC 1.1.1.315
   13-cis-retinal + H+ + NADH ⇌ 13-cis-retinol + NAD+  (cytosol)
   Genes: V3C99_015840

64. MAR08717, EC 2.4.1.17
   13-cis-retinoate + UDP-glucuronate → 13-cis-retinoyl-glucuronide + UDP  (endoplasmic reticulum)
   Genes: V3C99_007068 or V3C99_007540

65. MAR20008
   10-HETE + NAD+ → H+ + NADH + 20-oxo-(5Z,8Z,11Z,14Z)-eicosatetraenoate  (cytosol)
   Genes: V3C99_015227

66. MAR20006
   H2O + NAD+ + 20-oxo-(5Z,8Z,11Z,14Z)-eicosatetraenoate → 2 H+ + NADH + (5Z,8Z,11Z,14Z)-eicosatetraenedioate  (cytosol)
   Genes: V3C99_015227

67. MAR06642_Human-GEM, EC 1.14.-.-
   H+ + NADPH + O2 + retinol → 4-hydroxyvitamin A1 + H2O + NADP+  (endoplasmic reticulum)
   Genes: ENSG00000003137
   Evidence: PMID 9581846

68. MAR06652_Human-GEM, EC 1.2.1.36
   9-cis-retinal + H2O + NAD+ ⇌ 9-cis-retinoate + 2 H+ + NADH  (endoplasmic reticulum)
   Genes: ENSG00000128918 or ENSG00000165092
   Evidence: PMID 11007799, 11279029, 10559215

69. MAR06667, EC 2.4.1.17
   9-cis-retinoate + UDP-glucuronate → 9-cis-retinoyl-beta-D-glucuronide + UDP  (endoplasmic reticulum)
   Genes: V3C99_007068 or V3C99_007069 or V3C99_007540 or V3C99_012650 or V3C99_012940 or V3C99_012941
   Evidence: PMID 8295481

70. MAR06665_Human-GEM, EC 1.14.-.-
   9-cis-retinoate + NADPH + O2 → 4-oxo-9-cis-retinoate + H+ + H2O + NADP+  (endoplasmic reticulum)
   Genes: ENSG00000003137
   Evidence: PMID 12091498, 10823918

71. MAR06669, EC 2.4.1.17
   4-oxo-9-cis-retinoate + UDP-glucuronate → 4-oxo-9-cis-retinoyl-beta-glucuronide + UDP  (endoplasmic reticulum)
   Genes: V3C99_007068 or V3C99_007069 or V3C99_007540 or V3C99_012650 or V3C99_012940 or V3C99_012941
   Evidence: PMID 8295481

72. MAR06677_Human-GEM, EC 1.14.-.-
   13-cis-retinal + H+ + NADPH + O2 → 4-OH-13-cis-retinal + H2O + NADP+  (cytosol)
   Genes: ENSG00000095596
   Evidence: PMID 9647871

73. MAR06678_Human-GEM, EC 1.14.-.-
   13-cis-retinal + H+ + NADPH + O2 → 4-OH-13-cis-retinal + H2O + NADP+  (endoplasmic reticulum)
   Genes: ENSG00000095596
   Evidence: PMID 9647871

74. MAR06682_Human-GEM, EC 1.14.-.-
   13-cis-retinoate + H+ + NADPH + O2 → 4-oxo-13-cis-retinoate + H2O + NADP+  (endoplasmic reticulum)
   Genes: ENSG00000003137
   Evidence: PMID 12091498, 10823918

Genes: V3C99_015458, V3C99_015227, V3C99_015840, V3C99_016776, V3C99_004060, V3C99_004062, V3C99_004065, V3C99_004067, V3C99_013936, V3C99_017008, V3C99_000186, V3C99_000399, V3C99_000401, V3C99_000731, V3C99_000993, V3C99_002470, V3C99_002471, V3C99_014417, V3C99_017615, V3C99_017770, V3C99_007878, V3C99_012815, V3C99_013232, V3C99_013894, V3C99_015041, V3C99_008127, V3C99_015153, V3C99_007068, V3C99_007069, V3C99_007540, V3C99_012650, V3C99_012940, V3C99_012941, V3C99_000626, V3C99_003719, V3C99_003720, V3C99_006736, V3C99_007365, V3C99_007366, V3C99_007367, V3C99_007720, V3C99_010602, V3C99_013074, V3C99_019223, V3C99_000842, ENSG00000095596, ENSG00000003137, ENSG00000114113, ENSG00000114115, ENSG00000128918, ENSG00000165092